MNXR106122: Resistance-Nodulation-Cell Division (RND)

Reaction: hydrogencarbonate [side 1] + 2,4-dinitrophenyl-S-glutathione [side 1] + estrone 3-sulfate [side 2] = hydrogencarbonate [side 2] + 2,4-dinitrophenyl-S-glutathione [side 2] + estrone 3-sulfate [side 1]
Mass and charge balanced. Transport between compartments.
Compounds:
- hydrogencarbonate (MNXM1094693; chebi:17544), CHO3, charge -1, SMILES [H]OC(=O)[O-]
- 2,4-dinitrophenyl-S-glutathione (MNXM1101886; chebi:133977), C16H18N5O10S, charge -1, SMILES [NH3+][C@@H](CCC(=O)N[C@@H](CSC1=C([N+](=O)[O-])C=C([N+](=O)[O-])C=C1)C(=O)NCC(=O)[O-])C(=O)[O-]
- estrone 3-sulfate (MNXM727399; chebi:60050), C18H21O5S, charge -1, SMILES C[C@]12CC[C@@H]3C4=C(C=C(OS(=O)(=O)[O-])C=C4)CC[C@H]3[C@@H]1CCC2=O
EC numbers: 2.A.60.1.5

The same reaction in each source database:
- BiGG r2225 (Resistance-Nodulation-Cell Division (RND)): Bicarbonate [extracellular] + Estrone 3-sulfate [cytosol] + S-glutathionyl-2-4-dinitrobenzene [extracellular] = Bicarbonate [cytosol] + Estrone 3-sulfate [extracellular] + S-glutathionyl-2-4-dinitrobenzene [cytosol]
- VMH r2225: Bicarbonate [cytosol] + estrone 3-sulfate(1-) [extracellular] + 1-(S-Glutathionyl)-2,4-Dinitrobenzene [cytosol] => Bicarbonate [extracellular] + estrone 3-sulfate(1-) [cytosol] + 1-(S-Glutathionyl)-2,4-Dinitrobenzene [extracellular]
